Illustration of the synergistic effect of SNX-2112 and TRAIL in HeLa cells
Hsp90 Inhibitor SNX-2112 Enhances TRAIL-Induced Apoptosis of Human Cervical Cancer Cells via the ROS-Mediated JNK-p53-Autophagy-DR5 Pathway. Liubing Hu, et al. Oxid Med Cell Longev. 2019;2019:9675450. PMC6452544, F9
